Ortholog: kumamolisin
KEGG ortholog K08677
Symbol: kscP, scpA
EC: 3.4.21.123

## Functional classification
KEGG Orthology (KO) > Brite Hierarchies > Protein families: metabolism > Peptidases and inhibitors
Enzymes > 3. Hydrolases > 3.4  Acting on peptide bonds (peptidases) > 3.4.21  Serine endopeptidases > 3.4.21.123  kumamolysin
Peptidases and inhibitors > Serine peptidases > Family S53

## Cross-references
COG: COG4934

## References
Fujimoto Y et al. Synergetic effects of pressure and chemical denaturant on protein unfolding: stability of a serine-type carboxyl protease, kumamolisin. Biochim Biophys Acta 1764:364-71 (2006) doi:10.1016/j.bbapap.2005.12.010
Oyama H et al. A CLN2-related and thermostable serine-carboxyl proteinase, kumamolysin: cloning, expression, and identification of catalytic serine residue. J Biochem 131:757-65 (2002) doi:10.1093/oxfordjournals.jbchem.a003162
Comellas-Bigler M et al. The 1.4 a crystal structure of kumamolysin: a thermostable serine-carboxyl-type proteinase. Structure 10:865-76 (2002) doi:10.1016/s0969-2126(02)00772-4
